DPH1: pathway-derived functional interactions
Reactome functional interaction network. Organism: Homo sapiens.

- DPH1 acts on [catalysis] EEF2.
- DPH1 is acted on by [activation] DNAJC24.
- DPH1 is functionally linked, without direction, to [same complex] DPH2, DPH3.